Acaa2 (3-ketoacyl-CoA thiolase, mitochondrial, P13437), Rattus norvegicus

Lipid metabolism enzyme curated in SwissLipids (SLP:000001412). Curated reactions: 3.

1. H2O + acetyl-CoA => acetate + H+ + CoA (RHEA:20290)
2. hexadecanoyl-CoA + H2O => CoA + hexadecanoate + H+ (RHEA:16646)
3. 2 acetyl-CoA <= acetoacetyl-CoA + CoA (RHEA:21038)